Ste4-Ste18 heterodimer
Organism: Saccharomyces cerevisiae S288C
Complex Portal accession: CPX-1645
Also called: G protein beta-gamma dimer; St4-St18 dimer; beta-gamma heterodimer; G protein beta-gamma heterodimer; G beta-gamma; GBB-GBG complex
Assembly: Heterodimer

Signal-transmitting component of the G protein heterotrimer in the pheremone response pathway. Activation of the Ste2 receptor by mating pheromone leads to GTP binding and dissociation of the G protein alpha subunit (Gpa1, P08539) from the G protein beta and gamma subunit complex (STE4 and STW18). STE4-STE18 activate the downstream pheromone signaling MAP kinase cascade leading to expression of mating-specific genes, inducing cell cycle arrest in G1, promoting polarized cell growth to form mating projections (shmoos), and establishing the changes in plasma membrane, cell wall and nuclear envelope to permit cell-cell fusion (plasmogamy) and fusion of the two haploid nuclei (karyogamy).

Gene Ontology: pheromone-dependent signal transduction involved in conjugation with cellular fusion (GO:0000750); plasma membrane (GO:0005886); G-protein beta/gamma-subunit complex (GO:0031680)

Components:
1. STE4 (Guanine nucleotide-binding protein subunit beta, UniProt P18851), 1 copy
2. STE18 (Guanine nucleotide-binding protein subunit gamma, UniProt P18852), 1 copy

Evidence: physical interaction evidence used in manual assertion (ECO:0000353); intact:EBI-1565320
References: PMID 17138892